serine protease inhibitor Kazal-type 13
KEGG ortholog K19924
Symbol: SPINK13

Functional classification:
  KEGG Orthology (KO) > Brite Hierarchies > Protein families: metabolism > Peptidases and inhibitors
  KEGG Orthology (KO) > Brite Hierarchies > Protein families: genetic information processing > Membrane trafficking
  Peptidases and inhibitors > Peptidase inhibitors > Family I1: Kazal family
  Membrane trafficking > Exocytosis > Calcium ion-dependent exocytosis > Acrosomal exocytosis proteins

Genes in model organisms:
  Homo sapiens (human): SPINK13
  Mus musculus (house mouse): Spink13
  Rattus norvegicus (rat): Spink13

Cross-references:
  GO: 0004867

References:
  Ma L et al. Spink13, an epididymis-specific gene of the Kazal-type serine protease inhibitor (SPINK) family, is essential for the acrosomal integrity and male fertility. J Biol Chem 288:10154-65 (2013) doi:10.1074/jbc.M112.445866
